Candidate Homo sapiens genes, from OCR of the figure and alias matching: PARTICL, NFKB1, FOS, FOSB, JUN, JUNB, JUND, NFATC1, NFATC2, NFATC3, NFATC4, NFAT5, TRIM63, IFNK, IFNW1, IFNA1, IFNA2, IFNA4, IFNA5, IFNA6, IFNA7, IFNA8, IFNA10, IFNA13, IFNA14, IFNA16, IFNA17, IFNA21, IFNB1

Caption: Pattern-recognition receptors (PRRs) recognize wear debris around loose implants. Wear particles are generated from articulating and non-articulating surfaces of artificial joints. Particles with/without carrier proteins are recognized, as such or after phagocytosis, by pattern-recognition receptors (PRRs) including C-type lectin receptors (CLRs), Toll-like receptors (TLRs), nucleotide-binding oligomelization domain (NOD)-like receptors (NLRs) and retinoid acid inducible gene (RIG)-I-like receptors (RLRs) which finally leads to the production of pro-inflammatory cytokines [e.g. tumor necrosis factor (TNF)-α, interleukin (IL)-1, IL-6, IL-8, interferon (IFN)-γ and type I IFN]. In vitro, implant-derived wear debris was reported to induce NALP3 inflammasome [the neutral apoptosis inhibitor protein (NAIP), MHC class II transcription activator (CIITA), heterokaryon incompatibility locus E protein from Podospora anserine (HET-E) and telomerase-associated protein (TP1) (=NACHT), leucine-rich repeat and pyrin-domain-containing protein 3 or NALP 3 inflammasome]. Wear particles activate the NALP3 inflammasome pathway so that the proinflammatory cytokine precursors pro-IL-1-β, and pro-IL-18 are proteolytically activated by caspase-1. NF-κB = nuclear factor kappa B; NFAT = nuclear factor of activated T-cells; MAPKs = mitogen activated protein kinases; AP-1 = activator protein 1; IRF= interferon regulatory factor.
Paper: Macrophages – Key Cells in the Response to Wear Debris from Joint Replacements. Christophe Nich, et al. J Biomed Mater Res A. ;101(10):3033-3045. PMC3775910, F2
Pathway figure: Pattern-recognition receptors (PRRs) recognize wear debris around loose implants
